RHEA:32619: sepiapterin reductase (L-threo-7,8-dihydrobiopterin forming)

Enzyme classification: EC 1.1.1.325, sepiapterin reductase (L-threo-7,8-dihydrobiopterin forming)
Equation: L-threo-7,8-dihydrobiopterin + NADP(+) = L-sepiapterin + NADPH + H(+)
Left side:
- L-threo-7,8-dihydrobiopterin: CHEBI:64240; formula C9H13N5O3, charge 0; SMILES C[C@H](O)[C@@H](O)C1=Nc2c([nH]c(N)nc2=O)NC1
- NADP(+) [NADP(3−)]: CHEBI:58349; formula C21H25N7O17P3, charge -3; SMILES NC(=O)c1ccc[n+]([C@@H]2O[C@H](COP(=O)([O-])OP(=O)([O-])OC[C@H]3O[C@@H](n4cnc5c(N)ncnc54)[C@H](OP(=O)([O-])[O-])[C@@H]3O)[C@@H](O)[C@H]2O)c1
Right side:
- L-sepiapterin: CHEBI:194527; formula C9H11N5O3, charge 0; SMILES C[C@H](O)C(=O)C1=Nc2c(nc(N)[nH]c2=O)NC1
- NADPH [NADPH(4−)]: CHEBI:57783; formula C21H26N7O17P3, charge -4; SMILES NC(=O)C1=CN([C@@H]2O[C@H](COP(=O)([O-])OP(=O)([O-])OC[C@H]3O[C@@H](n4cnc5c(N)ncnc54)[C@H](OP(=O)([O-])[O-])[C@@H]3O)[C@@H](O)[C@H]2O)C=CC1
- H(+) [hydron]: CHEBI:15378; formula H, charge 1; SMILES [H+]
Reaction SMILES (left to right): C[C@H](O)[C@@H](O)C1=NC2=C(NC1)NC(N)=NC2=O.NC(=O)C1=CC=C[N+]([C@@H]2O[C@H](COP(=O)([O-])OP(=O)([O-])OC[C@H]3O[C@@H](N4C=NC5=C4N=CN=C5N)[C@H](OP(=O)([O-])[O-])[C@@H]3O)[C@@H](O)[C@H]2O)=C1>>C[C@H](O)C(=O)C1=NC2=C(N=C(N)NC2=O)NC1.NC(=O)C1=CN([C@@H]2O[C@H](COP(=O)([O-])OP(=O)([O-])OC[C@H]3O[C@@H](N4C=NC5=C4N=CN=C5N)[C@H](OP(=O)([O-])[O-])[C@@H]3O)[C@@H](O)[C@H]2O)C=CC1.[H+]
Status: approved, chemically balanced.
Gene Ontology function: GO:0004090 carbonyl reductase (NADPH) activity
Cross-references: MetaCyc RXN-13222; KEGG R09989
Specific form of: a secondary alcohol + NADP(+) = a ketone + NADPH + H(+) (RHEA:19257)

Enzymes curated in Swiss-Prot (1 proteins, 1 organisms):
- Chlorobaculum tepidum (strain ATCC 49652 / DSM 12025 / NBRC 103806 / TLS) (Chlorobium tepidum): CT0609, Sepiapterin reductase (Q8KES3; experimental; PMID:10333495, PMID:15621425)

Literature: PMID:16510994, PMID:10333495
